Undecaprenyl-diphospho-N-acetylmuramoyl-(N-acetylglucosamine)-L-alanyl-D-isoglutaminyl-L-lysyl-D-alanyl-D-alanine (cpd03492) in ModelSEED biochemistry

formula C94H155N9O25P2, charge -2, mass 1871.0; SMILES CC(=O)N[C@H]1[C@H](O[C@H]2[C@H](O[C@H](C)C(=O)N[C@@H](C)C(=O)N[C@H](CCC(=O)N[C@@H](CCCC[NH3+])C(=O)N[C@H](C)C(=O)N[C@H](C)C(=O)[O-])C(N)=O)[C@@H](NC(C)=O)[C@@H](OP(=O)([O-])OP(=O)([O-])OC/C=C(/C)CC/C=C(/C)CC/C=C(/C)CC/C=C(/C)CC/C=C(/C)CC/C=C(/C)CC/C=C(/C)CC/C=C(/C)CC/C=C(\C)CC/C=C(\C)CCC=C(C)C)O[C@@H]2CO)O[C@H](CO)[C@@H](O)[C@@H]1O; InChIKey CALJPWOWZPDIQK-PRHZHQPTSA-L

Synonyms: Undecaprenyl-diphospho-N-acetylmuramoyl-(N-acetylglucosamine)-L- alanyl-D-isoglutaminyl-L-lysyl-D-alanyl-D-alanine; beta-D-GlcNAc-(1->4)-Mur2Ac(oyl-L-Ala-D-isoglutaminyl-L-Lys-D-Ala-D-Ala)-di-trans,octa-cis-undecaprenyl diphosphate

KEGG C05894; ChEBI 62233; BiGG uaaGgtla

Formed in:
- ATP + NH3 + Undecaprenyl-diphospho-N-acetylmuramoyl-(N-acetylglucosamine)-L-alanyl-gamma-D-glutamyl-L-lysyl-D-alanyl-D-alanine <=> ADP + Phosphate + H+ + Undecaprenyl-diphospho-N-acetylmuramoyl-(N-acetylglucosamine)-L-alanyl-D-isoglutaminyl-L-lysyl-D-alanyl-D-alanine (rxn03407, EC 6.3.5.-)
- H2O + ATP + L-Glutamine + Undecaprenyl-diphospho-N-acetylmuramoyl-(N-acetylglucosamine)-L-alanyl-gamma-D-glutamyl-L-lysyl-D-alanyl-D-alanine <=> ADP + Phosphate + L-Glutamate + H+ + Undecaprenyl-diphospho-N-acetylmuramoyl-(N-acetylglucosamine)-L-alanyl-D-isoglutaminyl-L-lysyl-D-alanyl-D-alanine (rxn14368, EC 6.3.5.-)
- NH3 + beta-D-GlcNAc-(1->4)-Mur2Ac(oyl-L-Ala-gamma-D-O-P-Glu-L-Lys-D-Ala-D-Ala)-di-trans,octa-cis-undecaprenyl diphosphate <=> Phosphate + H+ + Undecaprenyl-diphospho-N-acetylmuramoyl-(N-acetylglucosamine)-L-alanyl-D-isoglutaminyl-L-lysyl-D-alanyl-D-alanine (rxn54377)
Consumed in:
- Undecaprenyl-diphospho-N-acetylmuramoyl-(N-acetylglucosamine)-L-alanyl-D-isoglutaminyl-L-lysyl-D-alanyl-D-alanine + 5 Glycyl-tRNA(Gly) <=> 5 H+ + Undecaprenyl-diphospho-N-acetylmuramoyl-(N-acetylglucosamine)-L- alanyl-D-isoglutaminyl-L-lysyl-(glycyl)5-D-alanyl-D-alanine + 5 tRNA(Gly) (rxn06837, EC 2.3.2.10)
- Undecaprenyl-diphospho-N-acetylmuramoyl-(N-acetylglucosamine)-L-alanyl-D-isoglutaminyl-L-lysyl-D-alanyl-D-alanine + Glycyl-tRNA(Gly) <=> H+ + tRNA(Gly) + Und-PP-MurNAc-(GlcNAc)-L-Ala-D-isoglutaminyl-L-Lys-(Gly)-D-Ala-D-Ala (rxn14297, EC 2.3.2.16)